Causal activity model. Organism: Mus musculus.

1. aconitate hydratase activity, enabled by Aco1 [PMID 15604406]
   citrate(3-) => D-threo-isocitrate(3-)
   occurs in: cytosol [PMID 15604406]
   part of: NADPH regeneration [PMID  25550467]

2. isocitrate dehydrogenase (NADP+) activity, enabled by Idh1 [PMID 14327193, PMID 18275837]
   D-threo-isocitrate(3-) + NADP(3-) => hydron + carbon dioxide + 2-oxoglutarate(2-) + NADPH(4-)
   occurs in: cytosol [PMID 14327193, PMID 18275837]
   part of: NADPH regeneration [PMID 21527585]

Gene products: Aco1, Idh1

Model: NADPH regeneration 1 (Mouse)